Pathway figure: Saccharomyces cerevisiae and Escherichia coli arginine biosynthetic pathways
Paper: Generation of a Yeast Cell Model Potentially Useful to Identify the Mammalian Mitochondrial N-Acetylglutamate Transporter. Ruggiero Gorgoglione, et al. Biomolecules. 2023 May;13(5). PMC10216676, F1

Caption: Saccharomyces cerevisiae and Escherichia coli arginine biosynthetic pathways. (A) In E. coli, arginine biosynthesis occurs in the cytosol. argA, NAG synthase; argB, NAG kinase; argC, N-acetyl-glutamyl-5-phospate reductase; argD, N-acetyl-ornithine amino transferase; argE, N-acetyl ornithine deacetylase; argF/I, ornithine carbamoyl transferase; argG, argininosuccinate synthase; argH, argininosuccinate lyase. (B) In S. cerevisiae, the arginine biosynthesis starts in the mitochondrial matrix from the condensation of glutamate with acetyl-CoA catalyzed by ARG2 and ends with the synthesis of ornithine catalyzed by ARG7. Ornithine is then transported to the cytosol by ARG11, where it is finally converted to arginine. In S. cerevisiae the mitochondrial catabolism of proline may also produce N-acetyl-L-glutamyl-5-semialdehyde bypassing the first two steps of the main biosynthetic pathway. Although mechanistically the first three steps of the two pathways are not identical (see text for more details), the same metabolic intermediates are involved in both species. ARG2, NAG synthase; ARG5,6, N-acetylglutamate kinase and N-acetyl-5-glutamyl-phosphate reductase; ARG8, N-acetyl-ornithine aminotransferase; ARG7, N-acetyl-ornithine acetyltransferase; ARG11, mitochondrial ornithine transporter; ARG3, ornithine carbamoyl transferase; ARG1, argininosuccinate synthetase; ARG4, argininosuccinate lyase; PUT1, proline oxidase; PUT2, (S)-1-pyrroline-5-carboxylate dehydrogenase. MPR1, L-azetidine-2-carboxylic acid acetyltransferase
